Pathway figure: Schematic illustration showing that CSSC-EVs mediated the LESC phenotype by regulating the Notch1 pathway through miRNAs
Paper: Extracellular Vesicle MicroRNAs From Corneal Stromal Stem Cell Enhance Stemness of Limbal Epithelial Stem Cells by Targeting the Notch Pathway. Leying Wang, et al. Invest Ophthalmol Vis Sci. 2023 Sep;64(12):42. PMC10541724, F7
Text mining of the figure suggests these Homo sapiens genes: NOTCH1, MIR1290, HES1
